Caption: Proposed metabolic pathway for 1 (A) and 2 (B) in rats after oral administration. Bold red arrows indicate major metabolites; *, compared with reference standards; U, detected in urine; p, detected in plasma; F, detected in feces; RLM, detected in rat liver microsomes; Sul, sulfate; GluA, glucuronic acid residue.
Paper: Metabolites Identification of Chemical Constituents From the Eggplant (Solanum melongena L.) Calyx in Rats by UPLC/ESI/qTOF-MS Analysis and Their Cytotoxic Activities. Yuanyuan Song, et al. Front Pharmacol. 2021;12:655008. PMC8320773, F4
Pathway figure: Metabolites Identification of Chemical Constituents From the Eggplant (Solanum melongena L.) Calyx in Rats by UPLC/ESI/qTOF-MS Analysis and Their Cytotoxic Activities
